DTTP biosynthesis in Clostridium tetani (strain Massachusetts / E88)

Class: Pyrimidine metabolism

Member: Flavin-dependent thymidylate synthase, gene thyX (CTC_02620), UniProt Q890M6, EC 2.1.1.148
  dUMP + (6R)-5,10-methylene-5,6,7,8-tetrahydrofolate + NADPH + H(+) = dTMP + (6S)-5,6,7,8-tetrahydrofolate + NADP(+) [RHEA:29043]
  Cofactors: FAD
  Function: Catalyzes the reductive methylation of 2'-deoxyuridine-5'-monophosphate (dUMP) to 2'-deoxythymidine-5'-monophosphate (dTMP) while utilizing 5,10-methylenetetrahydrofolate (mTHF) as the methyl donor, and NADPH and FADH(2) as the reductant.
  Evidence for the pathway: by sequence model
